NikR - Comamonadaceae
Comamonadaceae, RegPrecise 3

Biological process: Nickel homeostasis
Effector: Nickel ion, (Ni2+)
Regulator family: NikR
Regulator type: Transcription factor
Regulation mode: repressor
Genomes: Delftia acidovorans SPH-1 (2 genes); Methylibium petroleiphilum PM1 (7 genes)
Most common sites: GTATGAA-(13)-TTCATAC, GTATGAG-(13)-ATCTTAC, GTATGAA-(13)-ATCATAC

Regulated gene orthologs, most conserved first:
- omp_Ni (Predicted outer membrane nickel transporter, TonB-dependent family): 2 of 2 genomes (Daci_3112, Mpe_A2804)
- nikK (Additional periplasmic component NikK of nickel ECF transporter): 2 of 2 genomes (Daci_3113, Mpe_A2803)
- omp_Ni-2 (Predicted outer membrane nickel transporter, TonB-dependent family): 1 of 2 genomes (Mpe_A2798)
- nikN (Additional substrate-specific component NikN of nickel ECF transporter): 1 of 2 genomes (Mpe_A2802)
- nikM (Substrate-specific component NikM of nickel ECF transporter): 1 of 2 genomes (Mpe_A2801)
- nikQ (Transmembrane component NikQ of energizing module of nickel ECF transporter): 1 of 2 genomes (Mpe_A2800)
- nikO (ATPase component NikO of energizing module of nickel ECF transporter): 1 of 2 genomes (Mpe_A2799)
